Regulon: Cobalamin regulon
Species: Thermus thermophilus HB27
Database: RegPrecise 3
Biological process: Cobalamin biosynthesis
Effector: Adenosylcobalamin
Regulator family: RF00174
Regulog: Cobalamin - Deinococcus-Thermus
Regulator type: RNA regulatory element
Size: 24 genes in 3 operons
Method: comparative genomics reconstruction; positions are relative to the first gene's start codon

Regulated operons:
Operon hoxN-cbiD-cbiC-cbiET-cbiL-cbiF-cbiH-cbiG-cbiX-DUF3209-cobA-bluB-cbiB-TTP0020-TTP0021-cobD-cbiP-cobU
  Element: AGGGGGAAGACCGGT... at -209 (score 45.9)
  hoxN (TTP0007): HoxN/HupN/NixA family cobalt transporter
  cbiD (TTP0008): Cobalt-precorrin-6 synthase, anaerobic
  cbiC (TTP0009): Cobalt-precorrin-8x methylmutase (EC 5.4.1.2)
  cbiET (TTP0010): Cobalt-precorrin-6y C5-methyltransferase (EC 2.1.1.-) / Cobalt-precorrin-6y C15-methyltransferase [decarboxylating] (EC 2.1.1.-)
  cbiL (TTP0011): Cobalt-precorrin-2 C20-methyltransferase (EC 2.1.1.130)
  cbiF (TTP0012): Cobalt-precorrin-4 C11-methyltransferase (EC 2.1.1.133)
  cbiH (TTP0013): Cobalt-precorrin-3b C17-methyltransferase
  cbiG (TTP0014): Cobalamin biosynthesis protein CbiG
  cbiX (TTP0015): Sirohydrochlorin cobaltochelatase (EC 4.99.1.3)
  DUF3209 (TTP0016): Hypothetical protein implicated in coenzyme B12 biosynthesis
  cobA (TTP0017): Uroporphyrinogen-III methyltransferase (EC 2.1.1.107)
  bluB (TTP0018): Cob(II)yrinic acid a,c-diamide reductase
  cbiB (TTP0019): Adenosylcobinamide-phosphate synthase (EC 6.3.1.10)
  TTP0020: HEPN domain-containing nucleotidyltransferase
  TTP0021: Nucleotidyltransferase
  cobD (TTP0022): L-threonine 3-O-phosphate decarboxylase (EC 4.1.1.81)
  cbiP-cobU (TTP0023): Cobyric acid synthase / Adenosylcobinamide-phosphate guanylyltransferase (EC 2.7.7.62)
Operon achX-nrdB-nrdA
  Element: GGAAGTCCGGTGAAA... at -240 (score 35.6)
  achX (TTP0160): Acyl-CoA hydrolase (EC 3.1.2.20)
  nrdB (TTP0161): Ribonucleotide reductase of class Ia (aerobic), beta subunit (EC 1.17.4.1)
  nrdA (TTP0162): Ribonucleotide reductase of class Ia (aerobic), alpha subunit (EC 1.17.4.1)
Operon btuF-btuC-btuD-COG3411
  Element: CCAGGTCCCGTAGCC... at -291 (score 60.5)
  btuF (TTC0390): Vitamin B12 ABC transporter, B12-binding component BtuF
  btuC (TTC0391): Vitamin B12 ABC transporter, permease component
  btuD (TTC0392): Vitamin B12 ABC transporter, ATP-binding component
  COG3411 (TTC0393): Thioredoxin domain protein
